4,6-bis(glutathion-S-yl)-2,5-dichloroisophthalonitril (cpd47190) in ModelSEED biochemistry

formula C28H30Cl2N8O12S2, charge -2, mass 805.617; SMILES N#Cc1c(Cl)c(C#N)c(SC[C@H](NC(=O)CC[C@H]([NH3+])C(=O)[O-])C(=O)NCC(=O)[O-])c(Cl)c1SC[C@H](NC(=O)CC[C@H]([NH3+])C(=O)[O-])C(=O)NCC(=O)[O-]; InChIKey MGVWOGPAKCUBCL-VGWMRTNUSA-L

MetaCyc CPD-24313

Formed in:
- GSH + 4-(glutathion-S-yl)-2,5,6-trichloroisophthalonitril <=> H+ + Cl- + 4,6-bis(glutathion-S-yl)-2,5-dichloroisophthalonitril (rxn60216)
Consumed in:
- GSH + 4,6-bis(glutathion-S-yl)-2,5-dichloroisophthalonitril <=> H+ + Cl- + 2,4,6-tris(glutathion-S-yl)-5-chloroisophthalonitril (rxn57268)